Pathway figure: Reaction scheme for EGFR signal transduction pathway in H1299 cells
Paper: Epidermal growth factor receptor mutation in combination with expression of MIG6 alters gefitinib sensitivity. Yoshimi Naruo, et al. BMC Syst Biol. 2011;5:29-29. PMC3224393, F1
Candidate Homo sapiens genes, from OCR of the figure and alias matching: EGF, CBL, EGFR, GRB2

Caption: Reaction scheme for EGFR signal transduction pathway in H1299 cells. The reaction steps of the EGFR signaling pathway are labeled from 1 to 27. These numbers correspond to the biochemical reactions in Additional file , Table S1. Steps 4, 11, and 15-27 are described by Michaelis-Menten kinetics and the other reactions by mass action. The individual reaction equations, the estimated parameters, and the estimated ranges are explained in Additional file , Table S2-5. The inhibitory effects of Mig6 and gefitinib are indicated by red lines. E11: EGFR homodimer; ShcP: free phosphorylated Shc; E11P: phosphorylated EGFR homodimer; Raf1A: activated Raf1; MEKP: singly phosphorylated MEK; MEKPP: doubly phosphorylated MEK; ERKP: singly phosphorylated ERK; ERKPP: doubly phosphorylated ERK.
